Ortholog: transmembrane protein adipocyte-associated 1
KEGG ortholog K22988
Symbol: TPRA1, GPR175

Functional classification:
- KEGG Orthology (KO) > Brite Hierarchies > Protein families: signaling and cellular processes > G protein-coupled receptors
- G protein-coupled receptors > Others > Others > Orphan GPCRs

Genes in model organisms:
- Homo sapiens (human): TPRA1
- Mus musculus (house mouse): Tpra1
- Caenorhabditis elegans (nematode): tpra-1
- Rattus norvegicus (rat): Tpra1
- Danio rerio (zebrafish): tpra1

References:
- Singh J et al. The Orphan G Protein-coupled Receptor Gpr175 (Tpra40) Enhances Hedgehog Signaling by Modulating cAMP Levels. J Biol Chem 290:29663-75 (2015) PMID:26451044
